Pathway figure: Development of hepatic and secondary systemic insulin resistance in DIO
Paper: Akt-Dependent Phosphorylation of Hepatic FoxO1 Is Compartmentalized on a WD40/ProF Scaffold and Is Selectively Inhibited by aPKC in Early Phases of Diet-Induced Obesity. Mini P. Sajan, et al. Diabetes. 2014 Aug;63(8):2690-2701. PMC4113067, F8

Caption: Development of hepatic and secondary systemic insulin resistance in DIO. In response to dietary excess, availability of lipids that directly activate aPKC, e.g., ceramide and phosphatidic acid, increases. Subsequent activation of hepatic aPKC increases binding of aPKC to ProF, a scaffolding protein that couples Akt and FoxO1, and this leads to impaired ability of Akt2 to phosphorylate FoxO1 on Ser256; as a result, expression of PEPCK and G6Pase and hepatic glucose output increase. Ensuing increases in blood glucose levels stimulate insulin secretion, and both glucose and insulin, as well as fatty acids, increase phosphatidic acid production via the de novo pathway. Increased insulin secretion activates hepatic Akt2, as well as aPKC, which together increase hepatic lipid production, thereby providing more substrates for phosphatidic acid and ceramide synthesis. In short, a vicious cycle is set up for lipid production and aPKC activation. This cycle is abetted in human (but not rodent) liver by virtue of the fact that increased aPKC activity provokes increases in levels of PKC-ι mRNA and protein (). As a by-product of increases in circulating levels of liver-derived lipids and cytokines, insulin signaling in muscle and certain other tissues (e.g., adipose tissue [data not shown]) is impaired, adding further to diminished glucose disposal and systemic insulin resistance.
